Pathway figure: Binding of IL-25 to its receptor induces the transcription of IL-25 responsive genes via the TRAF6/NFKB-dependent signaling cascade and TRAF4/MAPK/AP-1-dependent signaling pathway
Paper: Cytokines in Allergic Conjunctivitis: Unraveling Their Pathophysiological Roles. DeGaulle I. Chigbu, et al. Life (Basel). 2024 Mar;14(3). PMC10971254, F8
Candidate Homo sapiens genes, from OCR of the figure and alias matching: IL25, IL17RB, TRAF4, TRAF6

Caption: The binding of IL-25 to its receptor induces the transcription of IL-25 responsive genes via the TRAF6/NFκB-dependent signaling cascade and TRAF4/MAPK/AP-1-dependent signaling pathway. Created with biorender.com
